Organism: Saccharomyces cerevisiae S288C
Source: YMDB

## Proteins
Enolase-phosphatase E1 (UTR4, YEL038W, P32626); Methylthioribulose-1-phosphate dehydratase (MDE1, YJR024C, P47095); Aspartate-semialdehyde dehydrogenase (HOM2, YDR158W, P13663); Methylthioribose-1-phosphate isomerase (MRI1, YPR118W, Q06489); Homoserine O-acetyltransferase (MET2, YNL277W, P08465); Adenosylhomocysteinase (SAH1, YER043C, P39954); 5-methyltetrahydropteroyltriglutamate--homocysteine methyltransferase (MET6, YER091C, P05694); Putative cystathionine beta-lyase (IRC7, YFR055W, P43623); S-adenosylmethionine synthase 1 (SAM1, YLR180W, P10659); Aspartokinase (HOM3, YER052C, P10869); Aromatic amino acid aminotransferase 2 (ARO9, YHR137W, P38840); Multicopy enhancer of UAS2 (MEU1, YLR017W, Q07938); Homoserine dehydrogenase (HOM6, YJR139C, P31116); S-adenosylmethionine synthase 2 (SAM2, YDR502C, P19358); 1,2-dihydroxy-3-keto-5-methylthiopentene dioxygenase (ADI1, YMR009W, Q03677)

## Metabolites
5-(methylsulfanyl)-2,3-dioxopentyl phosphate; Glyoxylic acid; L-aspartic 4-semialdehyde; 5-Methylthioribose 1-phosphate; Coenzyme A; Acetic acid; Adenosine; 2-Ketobutyric acid; Tetrahydropteroyltri-L-glutamate; L-Homoserine; Adenosine triphosphate; 4-Phospho-L-aspartic acid; 5-Methylthioribulose 1-phosphate; 5'-Methylthioadenosine; 1,2-Dihydroxy-3-keto-5-methylthiopentene; S-Adenosylhomocysteine; Pyrophosphate; S-Adenosylmethionine; L-Phenylalanine; Acetyl-CoA; L-Methionine; 5-Methyltetrahydropteroyltri-L-glutamate; Homocysteine; Formic acid; 4-Methylthio-2-oxobutanoate; NADPH; NADP; S-Adenosyl-L-methionine; 5-Methyltetrahydropteroyltri-L-glutamic acid; L-Homocysteine; Hydrogen sulfide; hydron; Adenine; water; L-Aspartic acid; oxygen; phosphate; ADP; D-Phenylalanine; Acetylhomoserine; 5'-S-methyl-5'-thioadenosine

## Reactions of these enzymes among the pathway's metabolites
1. S-Adenosylhomocysteine + water => Adenosine + Homocysteine; enzyme: Adenosylhomocysteinase (SAH1)
2. Homocysteine + 5-Methyltetrahydropteroyltri-L-glutamate => L-Methionine + Tetrahydropteroyltri-L-glutamate; enzyme: 5-methyltetrahydropteroyltriglutamate--homocysteine methyltransferase (MET6)
3. L-Methionine + Adenosine triphosphate + Water => Phosphate + Pyrophosphate + S-Adenosylmethionine; enzyme: S-adenosylmethionine synthase 1 (SAM1), S-adenosylmethionine synthase 2 (SAM2)
4. L-Methionine + Adenosine triphosphate + water => phosphate + Pyrophosphate + S-Adenosyl-L-methionine; enzyme: S-adenosylmethionine synthase 2 (SAM2)
5. S-Adenosylhomocysteine + water => Adenosine + L-Homocysteine; enzyme: Adenosylhomocysteinase (SAH1)
6. Adenosine triphosphate + L-Aspartic acid => ADP + 4-Phospho-L-aspartic acid; enzyme: Aspartokinase (HOM3)
7. 4-Phospho-L-aspartic acid + hydron + NADPH => phosphate + NADP + L-aspartic 4-semialdehyde; enzyme: Aspartate-semialdehyde dehydrogenase (HOM2)
8. L-aspartic 4-semialdehyde + hydron + NADPH => NADP + L-Homoserine; enzyme: Aspartokinase (HOM3), Homoserine dehydrogenase (HOM6)
9. L-Homoserine + Acetyl-CoA => Coenzyme A + Acetylhomoserine; enzyme: Homoserine O-acetyltransferase (MET2)
10. phosphate + 5'-S-methyl-5'-thioadenosine => 5-Methylthioribose 1-phosphate + Adenine; enzyme: Multicopy enhancer of UAS2 (MEU1)
11. 5-Methylthioribose 1-phosphate => 5-Methylthioribulose 1-phosphate; enzyme: Methylthioribose-1-phosphate isomerase (MRI1)
12. 5-Methylthioribulose 1-phosphate => 5-(methylsulfanyl)-2,3-dioxopentyl phosphate + water; enzyme: Methylthioribulose-1-phosphate dehydratase (MDE1)
13. 1,2-Dihydroxy-3-keto-5-methylthiopentene + oxygen => 4-Methylthio-2-oxobutanoate + hydron + Formic acid; enzyme: 1,2-dihydroxy-3-keto-5-methylthiopentene dioxygenase (ADI1)
14. 4-Methylthio-2-oxobutanoate + L-Phenylalanine => L-Methionine + 2-Ketobutyric acid; enzyme: Aromatic amino acid aminotransferase 2 (ARO9)

Pathway: Methionine metabolism and salvage (PW002384)